ferredoxin---NADP+ reductase
EC 1.18.1.2
Class: Oxidoreductases > Acting on iron-sulfur proteins as donors > With NAD+ or NADP+ as acceptor
Systematic name: ferredoxin:NADP+ oxidoreductase
Also called: ferredoxin-nicotinamide adenine dinucleotide phosphate reductase; ferredoxin-NADP+ reductase; TPNH-ferredoxin reductase; ferredoxin-NADP+ oxidoreductase; NADP+:ferredoxin oxidoreductase; ferredoxin-TPN reductase; ferredoxin-NADP+-oxidoreductase; NADPH:ferredoxin oxidoreductase; ferredoxin-nicotinamide-adenine dinucleotide phosphate (oxidized) reductase

## Reaction
- 2 reduced ferredoxin + NADP+ + H+ = 2 oxidized ferredoxin + NADPH

## Reactions in KEGG
- 2 Reduced ferredoxin + NADP+ + H+ <=> 2 Oxidized ferredoxin + NADPH (R01195)
- 2 Reduced adrenal ferredoxin + NADP+ + H+ <=> 2 Oxidized adrenal ferredoxin + NADPH (R10159)

## Substrates
- reduced ferredoxin; NADP+; H+

## Products
- oxidized ferredoxin; NADPH

## Pathways
- Photosynthesis (map00195)
- Metabolic pathways (map01100)

## Comment
- A flavoprotein (FAD). In chloroplasts and cyanobacteria the enzyme acts on plant-type [2Fe-2S] ferredoxins, but in other bacteria it can also reduce bacterial [4Fe-4S] ferredoxins and flavodoxin.

## Orthologs
- ferredoxin--NADP+ reductase (petH, K02641): Arabidopsis FNR2, RFNR2, RFNR1, FNR1
- ferredoxin/flavodoxin---NADP+ reductase (fnr, K21567)
- ferredoxin/flavodoxin---NADP+ reductase (fpr, K00528): E. coli fpr

## History
- EC 1.18.1.2 created 1965 as EC 1.6.99.4, transferred 1972 as EC 1.6.7.1, transferred 1978 to EC 1.18.1.2, part transferred 2012 to EC 1.18.1.6, modified 2012

## References
- SHIN M et al. CRYSTALLIZATION OF FERREDOXIN-TPN REDUCTASE AND ITS ROLE IN THE PHOTOSYNTHETIC APPARATUS OF CHLOROPLASTS. Biochem Z 338:84-96 (1963) PMID:14087348
- Knaff DB and Hirasawa M. Ferredoxin-dependent chloroplast enzymes. Biochim Biophys Acta 1056:93-125 (1991) PMID:1671559
- Karplus PA et al. Atomic structure of ferredoxin-NADP+ reductase: prototype for a structurally novel flavoenzyme family. Science 251:60-6 (1991) PMID:1986412
- Morales R et al. A redox-dependent interaction between two electron-transfer partners involved in  photosynthesis. EMBO Rep 1:271-6 (2000) PMID:11256611
